SEED subsystem: Molybdenum cofactor biosynthesis

Molybdenum is an essential trace element in the form of molybdenum cofactor (Moco) which is associated with the metabolism of nitrogen, carbon and sulfur by redox active enzymes. Moco contains a tricyclic pyranopterin, termed molybdopterin (MPT). MoeA, together with MoaB, is responsible for the metal incorporation into MPT, the third step in Moco biosynthesis. MPT carries the cis-dithiolene group responsible for molybdenum ligation. This dithiolene group is generated by MPT synthase in the second major step in Moco biosynthesis. MPT synthase is a heterotetramer consisting of two large (MoaE) and two small (MoaD) subunits. The small subunit 2xMoaD) is inserted into the lare subunit (2xMoaE) to form the active site. The small subunit, which is structurally similar to ubiquitin, contains a C-terminal thiocarboxylated glycine residue that serves as a sulfur donor for the synthesis of the MPT dithiolene group. MoaC, a small hexameric protein, converts, together with MoaA, a guanosine derivative to the precursor Z by inserting the carbon-8 of the purine between the 2' and 3' ribose carbon atoms, which is the first of three phases of Moco biosynthesis. (bacterial MoaA NOT archaeal MoaA) MoaB shows high similarity to MogA, but little is known about its physiological role. MoeB, like ThiF, begins with a nucleophilic attack of the C-terminal carboxylate of MoaD and ThiS, respectively, on the alpha-phosphate of an ATP molecule bound at the active site of the activating enzymes, leading to the formation of a high-energy acyladenylate intermediate and subsequently to the formation of a thiocarboxylate at the C termini of MoaD and ThiS. MPT can be further modified by attachment of a GMP group to the terminal phosphate of MPT to form molybdopterin guanine dinucleotide (MGD). This GMP attachment step is catalyzed by MobA, by linking a guanosine 5'-phosphate to MPT forming molybdopterin guanine dinucleotide. This reaction requires GTP, MgCl2, and the MPT form of the cofactor. It is a reaction unique to prokaryotes?

Literature:
The History of the Discovery of the Molybdenum Cofactor and Novel Aspects of its Biosynthesis in Bacteria. Leimk├╝hler S Coordination chemistry reviews 2011 May 1, PMID 21528011
Web linksStructures of Precursor Z, MPT, Moco and their derivatives